GSTA5 (glutathione S-transferase alpha 5)
Signalling relations curated in SPIKE. Organism: Homo sapiens.

Member of: Cytosolic GST [cytosol] (family)